Peroxisomal D3,D2-enoyl-CoA isomerase isoform 1 variant (UniProt Q53HG3, HMDBP10995)

Organism: Homo sapiens
Type: enzyme
General function: Involved in acyl-CoA binding
Domains: ECH (PF00378), ACBP (PF00887)

Associated metabolites
Palmityl-CoA; Heptadecanoyl CoA; Stearoyl-CoA; Eicosanoyl-CoA; Acetyl-CoA; Propionyl-CoA; Butyryl-CoA; Pentanoyl-CoA; Heptanoyl-CoA; Octanoyl-CoA; Nonanoyl-CoA; Decanoyl-CoA (n-C10:0CoA); Undecanoyl-CoA; Lauroyl-CoA; Tetracosanoyl-CoA; Crotonoyl-CoA; Glutaconyl-CoA; trans-2-Hexenoyl-CoA; (2E)-Octenoyl-CoA; (2E)-Decenoyl-CoA; (2E)-Tetradecenoyl-CoA; 3Z-dodecenoyl-CoA; (2E)-Dodecenoyl-CoA; Isobutyryl-CoA; 2-Methylhexanoyl-CoA; Isovaleryl-CoA; Pristanoyl-CoA; 2-Methylbutyryl-CoA; Acrylyl-CoA; (2E)-Hexadecenoyl-CoA; trans-Octadec-2-enoyl-CoA; Hexanoyl-CoA

Gene Ontology
Function: binding; catalytic activity; lipid binding; fatty acid binding; acyl-coa binding
Process: metabolic process

References
PMID 8125298, PMID 9373149